nuclear migration protein NUM1
KEGG ortholog K17978
Symbol: NUM1

Functional classification:
- KEGG Orthology (KO) > Brite Hierarchies > Protein families: genetic information processing > Mitochondrial biogenesis
- Mitochondrial biogenesis > Mitochondrial quality control factors > Mitochondrial dynamics > Retention of mitochondria

Genes in model organisms:
- Saccharomyces cerevisiae (budding yeast): NUM1

References:
- Farkasovsky M and Kuntzel H. Yeast Num1p associates with the mother cell cortex during S/G2 phase and affects microtubular functions. J Cell Biol 131:1003-14 (1995) PMID:7490278
